A compound

[Properties]
  Formula: C10H13O10P
  Exact mass: 324.0246
  Mol weight: 324.18

[Reactions]
  this compound <=> Chorismate + Orthophosphate (R01714, EC 4.2.3.5)
  Phosphoenolpyruvate + Shikimate 3-phosphate <=> Orthophosphate + this compound (R03460, EC 2.5.1.19)

[Pathways]
  Phenylalanine, tyrosine and tryptophan biosynthesis (map00400)
  Metabolic pathways (map01100)
  Biosynthesis of secondary metabolites (map01110)
  Biosynthesis of amino acids (map01230)

[Modules]
  Shikimate pathway, phosphoenolpyruvate + erythrose-4P => chorismate (M00022)

The compound described above: 5-O-(1-Carboxyvinyl)-3-phosphoshikimate
KEGG compound C01269
Also called: O5-(1-Carboxyvinyl)-3-phosphoshikimate

[Cross-references]
  PubChem: 4488
  KNApSAcK: C00007627
  PDB-CCD: EPS[PDBj]
  NIKKAJI: J630.842B
